Regulon: FadP regulon
Organism: Burkholderia phymatum STM815
Source: RegPrecise 3
Regulator type: Transcription factor
Size: 20 genes in 8 operons
Method: comparative genomics reconstruction; positions are relative to the first gene's start codon
Biological process: Fatty acid degradation
Regulator family: TetR
Regulator locus tag: Bphy_0384
Regulog: FadP - Burkholderia

Regulated operons:
Operon fadD1
  Site: TAGCACGACCATTCGA at -37 (score 5.3)
  fadD1 (Bphy_2685): Long-chain-fatty-acid--CoA ligase (EC 6.2.1.3)
Operon fadD2
  Site: TGGCACGATCGTTCGA at -112 (score 5.4)
  fadD2 (Bphy_0524): Long-chain-fatty-acid--CoA ligase (EC 6.2.1.3)
Operon etfD
  Site: TAGAACGATCGTGCTA at -102 (score 5.7)
  etfD (Bphy_1567): Electron transfer flavoprotein-ubiquinone oxidoreductase (EC 1.5.5.1)
Operon fadP-acdH-acdB-acdA-echH
  Site: TGGTACGACCGTTCGA at -50 (score 5.2)
  fadP (Bphy_0384): Predicted transcriptional regulator for fatty acid degradation FadP, TetR family
  acdH (Bphy_0385): Acyl-CoA dehydrogenase (EC 1.3.99.3)
  acdB (Bphy_0386): Enoyl-CoA hydratase (EC 4.2.1.17) / 3,2-trans-enoyl-CoA isomerase (EC 5.3.3.8) / 3-hydroxyacyl-CoA dehydrogenase (EC 1.1.1.35)
  acdA (Bphy_0387): 3-ketoacyl-CoA thiolase (EC 2.3.1.16) @ Acetyl-CoA acetyltransferase (EC 2.3.1.9)
  echH (Bphy_0388): Enoyl-CoA hydratase (EC 4.2.1.17)
Operon nppD
  Site: TCGAACGATCGTTCTT at -117 (score 5.6)
  nppD (Bphy_0157): 2-nitropropane dioxygenase NPD
Operon etfB-etfA-acdH2
  Site: TAGCACGACCGTTCGC at -139 (score 5.5)
  etfB (Bphy_0762): Electron transfer flavoprotein, beta subunit
  etfA (Bphy_0763): Electron transfer flavoprotein, alpha subunit
  acdH2 (Bphy_0764): Acyl-CoA dehydrogenase (EC 1.3.99.3)
Operon fadB-pncA-fadA
  Site: TTGAACGATCGTGCTT at -131 (score 5.3)
  fadB (Bphy_1028): Enoyl-CoA hydratase (EC 4.2.1.17) / Delta(3)-cis-delta(2)-trans-enoyl-CoA isomerase (EC 5.3.3.8) / 3-hydroxyacyl-CoA dehydrogenase (EC 1.1.1.35) / 3-hydroxybutyryl-CoA epimerase (EC 5.1.2.3)
  pncA (Bphy_1029): Nicotinamidase (EC 3.5.1.19)
  fadA (Bphy_1030): 3-ketoacyl-CoA thiolase (EC 2.3.1.16)
Operon Bphy_1993-acdQ-acdP-maoC-echI
  Site: GCGAACGACCGTTCAT at -60 (score 4.9)
  Bphy_1993: Conserved hypothetical protein DUF1178
  acdQ (Bphy_1992): Acyl-CoA dehydrogenase domain protein
  acdP (Bphy_1991): acyl-CoA dehydrogenase domain-containing protein
  maoC (Bphy_1990): Putative (R)-specific enoyl-CoA hydratase, MaoC- like
  echI (Bphy_1989): MaoC domain protein dehydratase
